Stk11
Mus musculus, iPTMnet

Note: the organism is that of the substrates

Substrates (phosphorylation sites) (2):
- Stk11 (serine/threonine kinase 11): S431 (UniProt); T336 (UniProt); T366 (UniProt); PMID 10642527, 11853558
- Sik1 (salt inducible kinase 1): T182 (RLIMS-P); PMID 18946175
